an L-threonyl-[AntC non-ribosomal peptide synthase] (cpd48800) in ModelSEED biochemistry

formula C18H34N4O10PR2S, charge 1; SMILES *[NH2+][C@@H](COP(=O)([O-])OCC(C)(C)[C@@H](O)C(=O)NCCC(=O)NCCSC(=O)[C@@H]([NH3+])[C@@H](C)O)C(*)=O

MetaCyc L-threonyl-AntC

Formed in:
- ATP + L-Threonine + an [AntC non-ribosomal peptide synthase] <=> PPi + AMP + an L-threonyl-[AntC non-ribosomal peptide synthase] (rxn58326)
Consumed in:
- 3-formamidosalicyl-[AntG acyl-carrier protein] + an L-threonyl-[AntC non-ribosomal peptide synthase] <=> H+ + a holo [AntG acyl-carrier protein] + antimycin intermediate 1-[AntC non-ribosomal peptide synthase] (rxn58133)